One subsystem of Haecon_GEMv05, a genome-scale metabolic model of Haemonchus contortus: 6 reactions and 4 genes.

1. MAR03356, EC 1.3.3.6
   (13Z)-eicosenoyl-CoA + FAD -> FADH2 + trans,cis-2,13-eicosadienoyl-CoA  (peroxisome)
   Genes: V3C99_004769

2. MAR03357, EC 4.2.1.17
   H2O + trans,cis-2,13-eicosadienoyl-CoA -> 3(S)-hydroxy-13-cis-eicosenoyl-CoA  (peroxisome)
   Genes: V3C99_005832 and V3C99_013502

3. MAR03359, EC 2.3.1.16
   3-oxo-13-cis-eicosenoyl-CoA + CoA -> acetyl-CoA + cis-vaccenoyl-CoA  (peroxisome)
   Genes: V3C99_015297

4. MAR03360, EC 1.3.3.6
   cis-vaccenoyl-CoA + FAD -> FADH2 + trans,cis-octadeca-2,11-dienoyl-CoA  (peroxisome)
   Genes: V3C99_004769

5. MAR03361, EC 4.2.1.17
   H2O + trans,cis-octadeca-2,11-dienoyl-CoA -> (S)-3-hydroxy-11-cis-octadecenoyl-CoA  (peroxisome)
   Genes: V3C99_005832 and V3C99_013502

6. MAR03363, EC 2.3.1.16
   3-oxo-11-cis-octadecenoyl-CoA + CoA -> acetyl-CoA + palmitoleoyl-CoA  (peroxisome)
   Genes: V3C99_015297

Subsystem: Beta oxidation of unsaturated fatty acids (n-7) (peroxisomal)